RCOR1
Organism: Homo sapiens
Identifier: Q9UKL0
Protein name: REST corepressor 1

Regulation collected from pathway and interaction resources:
1. SUMO2 (Small ubiquitin-related modifier 2) activates RCOR1 [SPIKE; PMID 19394292]
2. AR (Androgen receptor) regulates transcription of RCOR1 [HTRIdb; PMID 20610535]
3. hsa-miR-22-3p targets the mRNA of RCOR1 [miRTarBase; PMID 23349832]
4. hsa-miR-432 targets the mRNA of RCOR1 [miRTarBase; PMID 24657437]
5. hsa-miR-9-3p targets the mRNA of RCOR1 [miRTarBase, miRecords; PMID 19118166]
6. Binding partners, no direction known: HDAC1 [BioGRID, HINT, IntAct, SPIKE; PMID 17938259, 12192000, 17939992, 17956988, 18806873, 19497860, 19703393, 21258344, 23752268, 26496610, 33961781, 35271311, 17145710]; HDAC2 [HINT, HPRD, SPIKE; PMID 11516394, 12192000, 21258344, 23752268, 33961781, 35271311, 11171972, 17145710]; PHF21A [HINT, HPRD; PMID 15325272, 26751641, 33961781]; SMARCE1 [HPRD, Lit-BM-17, SPIKE; PMID 12192000, 17145710]; SNAI1 [HINT, Lit-BM-17; PMID 20562920, 21300290, 33961781, 26186194]; SUMO3 [SPIKE; PMID 19394292]; ZNF516 [HINT, IntAct; PMID 28947780, 33961781]

Intercellular roles and location: intracellular